Regulon: Zur regulon
Organism: Bifidobacterium breve DSM 20213
Source: RegPrecise 3
Regulator type: Transcription factor
Regulation mode: repressor
Size: 6 genes in 5 operons
Method: comparative genomics reconstruction; positions are relative to the first gene's start codon
Biological process: Zinc homeostasis
Effector: Zinc ion, (Zn2+)
Regulator family: FUR
Regulator locus tag: BIFBRE_00816, BIFBRE_00810
Regulog: Zur - Bifidobacteriaceae

Regulated operons:
Operon czcD
  Site: AAATGAGAAGCGGTTTCAACA at -211 (score 5.5)
  czcD (BIFBRE_01806): Cobalt-zinc-cadmium resistance protein CzcD
Operon znuA
  Site: AAATGATAATAATTCTCAATA at -287 (score 6.1)
  znuA (BIFBRE_00824): Zinc ABC transporter, periplasmic-binding protein ZnuA
Operon zur
  Site: TAACGATAATGAATATCATTT at -45 (score 5.1)
  zur (BIFBRE_00816): Zinc uptake regulation protein ZUR
Operon rpsN2
  Site: TATTGAGAATTATTATCATTT at -19 (score 5.7)
  rpsN2 (BIFBRE_00822): SSU ribosomal protein S14p
Operon znuC-znuB
  Site: TATTGAGAACGATTGTCAGCA at -43 (score 6.3)
  znuC (BIFBRE_01043): Zinc ABC transporter, ATP-binding protein ZnuC
  znuB (BIFBRE_01042): Zinc ABC transporter, inner membrane permease protein ZnuB
